Text mining of the figure suggests these Homo sapiens genes: GRB2, KRAS, CRKL, RAP1B, MAP2K1, BAD

Caption: Differentially expressed genes in Chemokine Signaling Pathway (rno04062) using transcriptomic data at 168 h after TMT administration. Upregulated genes (Q-value < 0.05, Log₂ fold change > 0.58) are marked with blue and an upward-pointing triangle (▲) next to the gene name, while downregulated genes (Q-value < 0.05, Log₂ fold change < −0.58) are marked with red and a downward-pointing triangle (▼) next to the gene name. Genes with no significant change are shown with an unfilled (white) box. Shading intensity represents the magnitude of log₂ fold change, with darker shading indicating larger expression changes. Chemokine signaling plays a key role in neuroinflammation, which is a hallmark of TMT-induced neurotoxicity
Paper: Multi-Omics Analysis of Hippocampus in Rats Administered Trimethyltin Chloride. Douaa Zakaria, et al. Neurotox Res. 2025 Mar 17;43(2). PMC11914309, F7
Pathway figure: Differentially expressed genes in Chemokine Signaling Pathway (rno04062) using transcriptomic data at 168 h after TMT administration
